# mitochondrial carrier
KEGG ortholog K17885
Symbol: MTCH

Functional classification
KEGG Orthology (KO) > Brite Hierarchies > Protein families: genetic information processing > Mitochondrial biogenesis
KEGG Orthology (KO) > Brite Hierarchies > Protein families: signaling and cellular processes > Transporters
Mitochondrial biogenesis > Mitochondrial quality control factors > Mitochondrial dynamics > Fission and Fusion factors
Transporters > Solute carrier family (SLC) > SLC25: Mitochondrial carrier

Genes in model organisms
Homo sapiens (human): MTCH1, MTCH2
Mus musculus (house mouse): Mtch2, Mtch1
Drosophila melanogaster (fruit fly): CG10920, Mtch
Caenorhabditis elegans (nematode): mtch-1
Rattus norvegicus (rat): Mtch1, Mtch2
Danio rerio (zebrafish): mtch2

Cross-references
TC: 2.A.29.25

References
Xu X et al. The novel presenilin-1-associated protein is a proapoptotic mitochondrial protein. J Biol Chem 277:48913-22 (2002) doi:10.1074/jbc.M209613200
Yerushalmi GM et al. Met-HGF/SF signal transduction induces mimp, a novel mitochondrial carrier homologue, which leads to mitochondrial depolarization. Neoplasia 4:510-22 (2002) doi:10.1038/sj.neo.7900272
